piricyclamide 7005E1, piricyclamide 7005E2, piricyclamide 7005E3, piricyclamide 7005E4 biosynthetic gene cluster from Microcystis aeruginosa PCC 7005 (MIBiG BGC0001167)

Organism: Microcystis aeruginosa PCC 7005 (NCBI taxon 267870)
Biosynthetic class: ribosomal, unmodified (peptidases pirA, pirG)
Locus: JQ951924.1. Evidence linking the locus to the compound: Heterologous expression
Annotation: completeness complete, quality questionable.

Compounds
- piricyclamide 7005E1: C56H78N10O15S, 1162.5369 Da; SMILES CC(C)[C@H]1C(=O)N[C@H](C(=O)N[C@H](C(=O)N[C@H](C(=O)N[C@H](C(=O)N2CCC[C@H]2C(=O)N[C@H](C(=O)N[C@H](C(=O)NCC(=O)N1)CO)CCSC)CC(=O)N)CC3=CC=C(C=C3)O)CC4=CC=C(C=C4)OC/C=C(/C)\CCC=C(C)C)CC(=O)O; database ids pubchem:146684880
- piricyclamide 7005E2: C71H112N20O18, 1532.8463 Da; SMILES CC[C@H](C)[C@H]1C(=O)N[C@H](C(=O)N[C@H](C(=O)N[C@H](C(=O)N[C@H](C(=O)NCC(=O)N[C@H](C(=O)N[C@H](C(=O)N2CCC[C@H]2C(=O)N[C@H](C(=O)N[C@H](C(=O)N[C@H](C(=O)N3CCC[C@H]3C(=O)N[C@H](C(=O)N1)CC4=CNC5=CC=CC=C54)C)CC(=O)N)CCCCN)CCCN=C(N)N)[C@@H](C)O)CC(=O)O)C)CC(C)C)CC(C)C; database ids pubchem:146684882
- piricyclamide 7005E3: C56H78N14O20S, 1298.5238 Da; SMILES C[C@H]([C@H]1C(=O)NCC(=O)N[C@H](C(=O)N[C@H](C(=O)N[C@H](C(=O)NCC(=O)N2CCC[C@H]2C(=O)N[C@H](C(=O)N[C@@H](C(=O)N[C@H](C(=O)N[C@H](C(=O)N[C@H](C(=O)N1)CCC(=O)N)CCSC)CC3=CC=CC=C3)CCC(=O)O)CC(=O)N)CO)CC4=CC=C(C=C4)O)CO)O; database ids pubchem:146684883
- piricyclamide 7005E4: C61H88N14O18S2, 1368.5842 Da; SMILES C[C@H]1C(=O)N[C@H](C(=O)N[C@@H](C(=O)N[C@H](C(=O)N[C@@H]2CSSC[C@@H](C(=O)N[C@H](C(=O)N[C@H](C(=O)N1)CC(C)C)CC(=O)O)NC(=O)[C@@H](NC(=O)[C@H](NC(=O)[C@@H]3CCCN3C(=O)[C@@H](NC2=O)CC4=CC=C(C=C4)O)[C@@H](C)O)CC5=CC=CC=C5)CCC(=O)N)CCCCN)[C@@H](C)O; database ids pubchem:146684884

Genes, in cluster order
- pirE2 (AFK79987.1; 45 aa, + strand): piricyclamide precursor. role: scaffold biosynthesis
- pirE3 (AFK79988.1; 51 aa, + strand): piricyclamide precursor. role: scaffold biosynthesis
- pirF (AFK79989.1; 296 aa, + strand): prenyltransferase. role: tailoring
- AFK79990.1 (152 aa, + strand): hypothetical protein
- AFK79991.1 (192 aa, + strand): hypothetical protein
- AFK79992.1 (227 aa, + strand): hypothetical protein
- pirA (AFK79993.1; 645 aa, + strand): N-terminal cyanobactin protease. role: scaffold biosynthesis; domains Peptidase_S8, cyanobactin_synth
- pirB (AFK79994.1; 69 aa, + strand): hypothetical protein
- pirC (AFK79995.1; 73 aa, + strand): hypothetical protein
- pirE4 (AFK79996.1; 51 aa, + strand): piricyclamide precursor. role: scaffold biosynthesis
- AFK79997.1 (263 aa, - strand): hypothetical protein
- pirG (AFK79998.1; 690 aa, + strand): C-terminal cyanoabactin protease. role: scaffold biosynthesis; domains Peptidase_S8, cyanobactin_synth

References: PMID 22952627